IMP biosynthesis via de novo pathway in Rickettsia canadensis (strain McKiel)

Class: Purine metabolism

Sub-pathway: 5-amino-1-(5-phospho-D-ribosyl)imidazole-4-carboxamide from 5-amino-1-(5-phospho-D-ribosyl)imidazole-4-carboxylate
Step 1 of 2: Phosphoribosylaminoimidazole-succinocarboxamide synthase, gene purC (A1E_01255), UniProt A8EXW3, EC 6.3.2.6
  5-amino-1-(5-phospho-D-ribosyl)imidazole-4-carboxylate + L-aspartate + ATP = (2S)-2-[5-amino-1-(5-phospho-beta-D-ribosyl)imidazole-4-carboxamido]succinate + ADP + phosphate + 2 H(+) [RHEA:22628]
  Evidence for the pathway: by sequence model
